Biosynthesis of cofactors in Rothia mucilaginosa ATCC 25296
Subsystem of iRM23NL: Genome-scale metabolic model of Rothia mucilaginosa DSM20746 (BioModels MODEL2310240001), a genome-scale metabolic model of Rothia mucilaginosa ATCC 25296. It holds 58 reactions and 37 genes.

1. 4-amino-4-deoxychorismate synthase, EC 2.6.1.85
   Chorismate + L-Glutamine => 4-amino-4-deoxychorismate + L-Glutamate  (cytosol)
   Genes: ROTMU0001_RS02430

2. 4-aminobenzoate synthase, EC 4.1.3.38
   4-amino-4-deoxychorismate => 4-Aminobenzoate + H+ + Pyruvate  (cytosol)
   Genes: mltG

3. Glutamyl-tRNA synthetase, EC 6.1.1.17, 6.1.1.24, 6.1.1.-
   ATP + L-Glutamate + TRNA (Glu) => AMP + L-Glutamyl-tRNA(Glu) + Diphosphate  (cytosol)
   Genes: gluQRS

4. Glutamyl-tRNA reductase, EC 1.2.1.70
   L-Glutamyl-tRNA(Glu) + H+ + Nicotinamide adenine dinucleotide phosphate - reduced => L-Glutamate 1-semialdehyde + Nicotinamide adenine dinucleotide phosphate + TRNA (Glu)  (cytosol)

5. Glutamate-1-semialdehyde aminotransferase, EC 5.4.3.8
   L-Glutamate 1-semialdehyde <=> 5-Amino-4-oxopentanoate  (cytosol)

6. Porphobilinogen synthase, EC 4.2.1.24
   2 5-Amino-4-oxopentanoate => 2 H2O + H+ + Porphobilinogen  (cytosol)

7. Hydroxymethylbilane synthase, EC 2.5.1.61, 4.3.1.8
   H2O + 4 Porphobilinogen => Hydroxymethylbilane + 4 Ammonium  (cytosol)
   Genes: ROTMU0001_RS05320

8. Uroporphyrinogen-III synthase, EC 4.2.1.75
   Hydroxymethylbilane => H2O + Uroporphyrinogen III  (cytosol)

9. Uroporphyrinogen methyltransferase, EC 2.1.1.107
   2 S-Adenosyl-L-methionine + Uroporphyrinogen III => 2 S-Adenosyl-L-homocysteine + Dihydrosirohydrochlorin + H+  (cytosol)
   Genes: cobA

10. Sirohydrochlorin dehydrogenase (NAD), EC 1.3.1.76
   Dihydrosirohydrochlorin + Nicotinamide adenine dinucleotide => H+ + Nicotinamide adenine dinucleotide - reduced + Sirohydrochlorin  (cytosol)
   Genes: cobA

11. Sirohydrochlorin ferrochelatase, EC 4.99.1.4
   Fe2+ + Sirohydrochlorin => 3 H+ + Siroheme  (cytosol)
   Genes: cobA

12. Dihydrofolate synthase, EC 6.3.2.12, 6.3.2.17
   ATP + Dihydropteroate + L-Glutamate => ADP + 7,8-Dihydrofolate + H+ + Phosphate  (cytosol)
   Genes: ROTMU0001_RS07770

13. Dihydrofolate reductase, EC 1.5.1.3
   7,8-Dihydrofolate + H+ + Nicotinamide adenine dinucleotide phosphate - reduced => Nicotinamide adenine dinucleotide phosphate + 5,6,7,8-Tetrahydrofolate  (cytosol)
   Genes: ROTMU0001_RS04340

14. Formate-tetrahydrofolate ligase, EC 6.3.4.3
   ATP + Formate + 5,6,7,8-Tetrahydrofolate => 10-Formyltetrahydrofolate + ADP + Phosphate  (cytosol)
   Genes: ROTMU0001_RS06470

15. Methenyltetrahydrofolate cyclohydrolase, EC 1.5.1.15, 3.5.4.9
   H2O + 5,10-Methenyltetrahydrofolate <=> 10-Formyltetrahydrofolate + H+  (cytosol)
   Genes: ROTMU0001_RS06470

16. Glycine hydroxymethyltransferase, reversible, EC 2.1.2.1
   L-Serine + 5,6,7,8-Tetrahydrofolate <=> Glycine + H2O + 5,10-Methylenetetrahydrofolate  (cytosol)
   Genes: glyA

17. 3-methyl-2-oxobutanoate hydroxymethyltransferase, EC 2.1.2.11
   3-Methyl-2-oxobutanoate + H2O + 5,10-Methylenetetrahydrofolate => 2-Dehydropantoate + 5,6,7,8-Tetrahydrofolate  (cytosol)
   Genes: panB

18. 2-dehydropantoate 2-reductase, EC 1.1.1.169
   2-Dehydropantoate + H+ + Nicotinamide adenine dinucleotide phosphate - reduced => Nicotinamide adenine dinucleotide phosphate + (R)-Pantoate  (cytosol)

19. Pantothenate synthase, EC 6.3.2.1
   Beta-Alanine + ATP + (R)-Pantoate => AMP + H+ + (R)-Pantothenate + Diphosphate  (cytosol)
   Genes: panC

20. Pantothenate kinase, EC 2.7.1.33
   ATP + (R)-Pantothenate => D-4'-Phosphopantothenate + ADP + H+  (cytosol)
   Genes: coaA

21. Methylenetetrahydrofolate dehydrogenase (NADP), EC 1.5.1.5
   5,10-Methylenetetrahydrofolate + Nicotinamide adenine dinucleotide phosphate <=> 5,10-Methenyltetrahydrofolate + Nicotinamide adenine dinucleotide phosphate - reduced  (cytosol)
   Genes: ROTMU0001_RS06470

22. Valine transaminase, EC 2.6.1.42, 2.6.1.6
   2-Oxoglutarate + L-Valine <=> 3-Methyl-2-oxobutanoate + L-Glutamate  (cytosol)
   Genes: ROTMU0001_RS00040

23. Adenylate kinase, EC 2.7.4.3
   AMP + ATP <=> 2 ADP  (cytosol)
   Genes: ROTMU0001_RS04705

24. Adenylosuccinate synthase, EC 6.3.4.4
   L-Aspartate + GTP + IMP => N6-(1,2-Dicarboxyethyl)-AMP + GDP + 2 H+ + Phosphate  (cytosol)
   Genes: ROTMU0001_RS08290

25. Adenylsuccinate lyase, EC 4.3.2.2
   N6-(1,2-Dicarboxyethyl)-AMP => AMP + Fumarate  (cytosol)
   Genes: purB

26. Carbamoyl-phosphate synthase (glutamine-hydrolysing), EC 6.3.5.5
   2 ATP + L-Glutamine + H2O + Bicarbonate => 2 ADP + Carbamoyl phosphate + L-Glutamate + 2 H+ + Phosphate  (cytosol)
   Genes: carB

27. Aspartate carbamoyltransferase, EC 2.1.3.2
   L-Aspartate + Carbamoyl phosphate => N-Carbamoyl-L-aspartate + H+ + Phosphate  (cytosol)
   Genes: ROTMU0001_RS06155

28. Dihydroorotase, EC 3.5.2.3
   N-Carbamoyl-L-aspartate + H+ => (S)-Dihydroorotate + H2O  (cytosol)
   Genes: ROTMU0001_RS06150

29. Erythrose 4-phosphate dehydrogenase, EC 1.2.1.72
   D-Erythrose 4-phosphate + H2O + Nicotinamide adenine dinucleotide <=> 4-Phospho-D-erythronate + 2 H+ + Nicotinamide adenine dinucleotide - reduced  (cytosol)
   Genes: gap

30. Erythronate 4-phosphate (4per) dehydrogenase, EC 1.1.1.290
   4-Phospho-D-erythronate + Nicotinamide adenine dinucleotide <=> H+ + Nicotinamide adenine dinucleotide - reduced + 2-Oxo-3-hydroxy-4-phosphobutanoate  (cytosol)

31. UTP-glucose-1-phosphate uridylyltransferase (irreversible), EC 2.7.7.64, 2.7.7.9
   D-Glucose 1-phosphate + H+ + UTP => Diphosphate + UDPglucose  (cytosol)
   Genes: galU

32. Isochorismate synthase, EC 5.4.4.2
   Chorismate <=> Isochorismate  (cytosol)
   Genes: ROTMU0001_RS03655

33. Mannose-6-phosphate isomerase, EC 5.3.1.8
   D-Mannose 6-phosphate <=> D-Fructose 6-phosphate  (cytosol)
   Genes: ROTMU0001_RS06915

34. Methionine adenosyltransferase, EC 2.5.1.6
   ATP + H2O + L-Methionine => S-Adenosyl-L-methionine + Phosphate + Diphosphate  (cytosol)
   Genes: metK

35. NAD kinase, EC 2.7.1.23
   ATP + Nicotinamide adenine dinucleotide => ADP + H+ + Nicotinamide adenine dinucleotide phosphate  (cytosol)
   Genes: ROTMU0001_RS01240

36. Phosphopantothenoylcysteine decarboxylase, EC 4.1.1.36
   N-((R)-4-Phosphopantothenoyl)-L-cysteine + H+ <=> CO2 + Pantetheine 4'-phosphate  (cytosol)
   Genes: ROTMU0001_RS06110

37. Pantetheine-phosphate adenylyltransferase, EC 2.7.7.3
   ATP + H+ + Pantetheine 4'-phosphate <=> Dephospho-CoA + Diphosphate  (cytosol)
   Genes: coaD

38. Dephospho-CoA kinase, EC 2.7.1.24
   ATP + Dephospho-CoA => ADP + Coenzyme A + H+  (cytosol)

39. Riboflavin kinase, EC 2.7.1.26
   ATP + Riboflavin C17H20N4O6 => ADP + FMN C17H19N4O9P + H+  (cytosol)

40. FMN reductase, EC 1.5.1.-, 1.5.1.36, 1.5.1.39, 1.5.1.41, 1.5.1.42
   FMN C17H19N4O9P + H+ + Nicotinamide adenine dinucleotide - reduced => Reduced FMN + Nicotinamide adenine dinucleotide  (cytosol)

41. 5,6,7,8-Tetrahydrofolate:NADP+ oxidoreductase, EC 1.5.1.3
   Folate + 2 H+ + 2 Nicotinamide adenine dinucleotide phosphate - reduced => 2 Nicotinamide adenine dinucleotide phosphate + 5,6,7,8-Tetrahydrofolate  (cytosol)
   Genes: ROTMU0001_RS04340

42. Thiamine-phosphate diphosphorylase, EC 2.5.1.3
   2-Methyl-4-amino-5-hydroxymethylpyrimidine diphosphate + 4-Methyl-5-(2-phosphoethyl)-thiazole + H+ => Diphosphate + Thiamin monophosphate  (cytosol)
   Genes: ROTMU0001_RS07455

43. Thiamine-phosphate kinase, EC 2.7.4.16
   ATP + Thiamin monophosphate => ADP + Thiamine diphosphate  (cytosol)

44. L-aspartate oxidase, EC 1.4.1.21
   L-Aspartate + Nicotinamide adenine dinucleotide => 2 H+ + Iminoaspartate + Nicotinamide adenine dinucleotide - reduced  (cytosol)

45. Quinolinate synthase, EC 2.5.1.72
   Dihydroxyacetone phosphate + Iminoaspartate => 2 H2O + Phosphate + Quinolinate  (cytosol)

46. Nicotinate-nucleotide diphosphorylase (carboxylating), EC 2.4.2.19
   2 H+ + 5-Phospho-alpha-D-ribose 1-diphosphate + Quinolinate => CO2 + Nicotinate D-ribonucleotide + Diphosphate  (cytosol)
   Genes: ROTMU0001_RS01840

47. Nicotinate-nucleotide adenylyltransferase, EC 2.7.7.1, 2.7.7.18
   ATP + H+ + Nicotinate D-ribonucleotide <=> Deamino-NAD+ + Diphosphate  (cytosol)
   Genes: nadD

48. NAD synthase (nh3), EC 6.3.1.5, 6.3.5.1
   ATP + Deamino-NAD+ + Ammonium => AMP + H+ + Nicotinamide adenine dinucleotide + Diphosphate  (cytosol)
   Genes: nadE

49. Orotate phosphoribosyltransferase, EC 2.4.2.10
   Orotate + 5-Phospho-alpha-D-ribose 1-diphosphate => Orotidine 5'-phosphate + Diphosphate  (cytosol)
   Genes: pyrE

50. Orotidine-5'-phosphate decarboxylase, EC 4.1.1.23
   H+ + Orotidine 5'-phosphate => CO2 + UMP  (cytosol)
   Genes: pyrF

51. UMP kinase, EC 2.7.4.14, 2.7.4.22, 2.7.4.4
   ATP + UMP <=> ADP + UDP  (cytosol)
   Genes: pyrH

52. O-succinylbenzoate-CoA synthase, EC 4.2.1.113
   2-Succinyl-6-hydroxy-2,4-cyclohexadiene-1-carboxylate => H2O + O-Succinylbenzoate  (cytosol)
   Genes: ROTMU0001_RS04170

53. O-succinylbenzoate-CoA ligase, EC 6.2.1.26
   ATP + Coenzyme A + O-Succinylbenzoate => AMP + Diphosphate + O-Succinylbenzoyl-CoA  (cytosol)

54. Aspartate 1-decarboxylase, EC 4.1.1.11, 4.1.1.15
   L-Aspartate + H+ => Beta-Alanine + CO2  (cytosol)

55. GTP cyclohydrolase I, EC 3.5.4.16
   GTP + H2O => 2-Amino-4-hydroxy-6-(erythro-1,2,3-trihydroxypropyl)dihydropteridine triphosphate + Formate + H+  (cytosol)
   Genes: folE

56. Alkaline phosphatase  Dihydroneopterin, EC 3.1.3.1
   2-Amino-4-hydroxy-6-(erythro-1,2,3-trihydroxypropyl)dihydropteridine triphosphate + 3 H2O => Dihydroneopterin + 2 H+ + 3 Phosphate  (cytosol)

57. Pyridoxal kinase, EC 2.7.1.35
   ATP + Pyridoxal => ADP + H+ + Pyridoxal 5'-phosphate  (cytosol)

58. Pyridoxal 5-phosphate phosphatase, EC 3.1.3.74
   H2O + Pyridoxal 5'-phosphate => Phosphate + Pyridoxal  (cytosol)
   Genes: ROTMU0001_RS02465